MNXR175402: photoreactivating enzyme

Reaction: two adjacent pyrimidine nucleosides in DNA = DNA-Cyclobuta-Dipyrimidines
Not balanced or not checked.
EC numbers: 4.1.99.3 (deoxyribodipyrimidine photo-lyase)

The same reaction in each source database:
- ModelSEED rxn19460 (photoreactivating enzyme; DEOXYRIBODIPYRIMIDINE-PHOTOLYASE-RXN.c; DNA cyclobutane dipyrimidine photolyase; DNA photolyase; DNA-photoreactivating enzyme; Deoxyribodipyrimidine photolyase; PRE; Photoreactivating enzyme; PhrB photolyase; deoxyribocyclobutadipyrimidine pyrimidine-lyase; deoxyribodipyrimidine photo-lyase; deoxyribodipyrimidine photolyase; deoxyribonucleate pyrimidine dimer lyase (photosensitive); deoxyribonucleic cyclobutane dipyrimidine photolyase; deoxyribonucleic photolyase; dipyrimidine photolyase (photosensitive); photolyase; phr A photolyase): DNA-Cyclobuta-Dipyrimidines = DNA-Adjacent-Pyrimidines
- ModelSEED rxn27784 (Photoreactivating enzyme; DEOXYRIBODIPYRIMIDINE-PHOTOLYASE-RXN.n; DNA cyclobutane dipyrimidine photolyase; DNA photolyase; DNA-photoreactivating enzyme; Deoxyribodipyrimidine photolyase; PRE; PhrB photolyase; deoxyribocyclobutadipyrimidine pyrimidine-lyase; deoxyribodipyrimidine photo-lyase; deoxyribodipyrimidine photolyase; deoxyribonucleate pyrimidine dimer lyase (photosensitive); deoxyribonucleic cyclobutane dipyrimidine photolyase; deoxyribonucleic photolyase; dipyrimidine photolyase (photosensitive); photolyase; photoreactivating enzyme; phr A photolyase): DNA-Cyclobuta-Dipyrimidines = DNA-Adjacent-Pyrimidines
- ModelSEED rxn38071 (DEOXYRIBODIPYRIMIDINE-PHOTOLYASE-RXN.d; DNA cyclobutane dipyrimidine photolyase; DNA photolyase; DNA-photoreactivating enzyme; Deoxyribodipyrimidine photolyase; PRE; Photoreactivating enzyme; PhrB photolyase; deoxyribocyclobutadipyrimidine pyrimidine-lyase; deoxyribodipyrimidine photo-lyase; deoxyribodipyrimidine photolyase; deoxyribonucleate pyrimidine dimer lyase (photosensitive); deoxyribonucleic cyclobutane dipyrimidine photolyase; deoxyribonucleic photolyase; dipyrimidine photolyase (photosensitive); photolyase; photoreactivating enzyme; phr A photolyase): DNA-Cyclobuta-Dipyrimidines = DNA-Adjacent-Pyrimidines
